Gluconeogenesis in Klebsiella pneumoniae

Class: Carbohydrate biosynthesis

Member: Triosephosphate isomerase, gene tpiA, UniProt Q7X222, EC 5.3.1.1
  D-glyceraldehyde 3-phosphate = dihydroxyacetone phosphate [RHEA:18585]
  Location: Cytoplasm
  Evidence for the pathway: by sequence model
